3-methyl-3-sulfanylhexan-1-ol (cpd35208) in ModelSEED biochemistry

formula C7H16OS, charge 0, mass 148.263; SMILES CCCC(C)(S)CCO; InChIKey PSALIMFZUGITJC-UHFFFAOYSA-N

Synonyms: 3-mercapto-3-methyl-1-hexanol; 3-mercapto-3-methylhexan-1-ol; 3-methyl-3-mercaptohexan-1-ol; 3-methyl-3-sulfanyl-1-hexanol; 3-methyl-3-sulfanyl-hexan-1-ol; 3-methyl-3-sulfanylhexanol; 3-methyl-3-sulphanylhexan-1-ol; 3M3SH

MetaCyc CPD-21078; ChEBI 146780

Formed in:
- H2O + S-(6-hydroxy-4-methylhexan-4-yl)-L-cysteine <=> NH3 + Pyruvate + 3-methyl-3-sulfanylhexan-1-ol (rxn44107)
- S-(6-hydroxy-4-methylhexan-4-yl)-L-cysteine <=> Dehydroalanine + 3-methyl-3-sulfanylhexan-1-ol (rxn46682)